Reaction: 2 H+ + 2 NADPH + 2 Riboflavin-5-phosphate + Cibacron Marine <-> Unknown + 2 NADP+ + 2 Reduced FMN (SABIO-RK)
MetaNetX Reaction: MNXR131497

Bacillus subtilis: flavin reductase (NADPH) (EC 1.5.1.30), azr (O07529). Source: Characterization of a thermostable NADPH:FMN oxidoreductase from the mesophilic bacterium Bacillus subtilis (PMID 16752898).
  - Riboflavin-5-phosphate + H+ + NADPH + Cibacron Marine => NADP+ + Unknown + Reduced FMN; recombinant; pH 7.5, 37 °C; concentration(Cibacron Marine) 2e-05 M, concentration(Riboflavin-5-phosphate) 1e-05 M, concentration(unknown compound) 4e-06 M, kcat 0.7 s^-1, concentration(NADPH) 0.001 M